Pathway: 1-deoxy-D-xylulose 5-phosphate biosynthesis
Organism: Bacillus cereus (strain B4264)

Class: Metabolic intermediate biosynthesis

Sub-pathway: 1-deoxy-D-xylulose 5-phosphate from D-glyceraldehyde 3-phosphate and pyruvate
Step 1 of 1: 1-deoxy-D-xylulose-5-phosphate synthase, gene dxs (BCB4264_A4287), UniProt B7HB48, EC 2.2.1.7
  D-glyceraldehyde 3-phosphate + pyruvate + H(+) = 1-deoxy-D-xylulose 5-phosphate + CO2 [RHEA:12605]
  Cofactors: Mg(2+), thiamine diphosphate
  Evidence for the pathway: by sequence model
